EC 2.1.1.151: cobalt-factor II C20-methyltransferase (BRENDA)
Reaction: S-adenosyl-L-methionine + cobalt-factor II = S-adenosyl-L-homocysteine + cobalt-factor III
Class: Transferases > Transferring one-carbon groups > Methyltransferases
Synonyms: 20-methyl transferase of corrin biosynthesis, CbiL, cbiL gene product, M-2, precorrin-2 methyltransferase
BRENDA pathways: vitamin B12 metabolism
KEGG pathways: Porphyrin metabolism
MetaCyc pathways: cob(II)yrinate a,c-diamide biosynthesis I (early cobalt insertion)

Protein:
- Salmonella enterica subsp. enterica serovar Typhimurium, Methanothermobacter thermautotrophicus [Roessner 1992, Spencer 1998, Frank 2005]
- cbiL (Q8KFD9); Chlorobaculum tepidum, Chlorobaculum tepidum ATCC 49652 [Wada 2007]
- MTH_1348 (O27402); Methanothermobacter thermautotrophicus [Frank 2007]

Reaction and mechanism:
- S-adenosyl-L-methionine + cobalt-factor II = S-adenosyl-L-homocysteine + cobalt-factor III (Gly11, Gly103 and Asp104 involved in S-adenosyl-L-methionine binding); Methanothermobacter thermautotrophicus [Frank 2007]
- S-adenosyl-L-methionine + cobalt-factor II = S-adenosyl-L-homocysteine + cobalt-factor III (the conserved Tyr226 residue in CbiL catalyzes the direct transfer of a methyl group from S-adenosylmethionine to the substrate through an SN2-like mechanism, S-adenosyl-L-homocysteine binds to Pro14, Asp106, Phe109, Ala135, and Val205, as well as to Val104 and Phe136 via a water molecule); Chlorobaculum tepidum [Wada 2007]

Natural substrates and products:
- S-adenosyl-L-methionine + cobalt-factor II -> S-adenosyl-L-homocysteine + cobalt-factor III; Salmonella enterica subsp. enterica serovar Typhimurium [Spencer 1998]
- S-adenosyl-L-methionine + cobalt-factor II -> S-adenosyl-L-homocysteine + cobalt-factor III (involved in anaerobic biosynthesis of vitamin B12); Salmonella enterica subsp. enterica serovar Typhimurium [Roessner 1992, Spencer 1998]
- S-adenosyl-L-methionine + cobalt-factor II -> S-adenosyl-L-homocysteine + cobalt-factor III (key enzyme of the anaerobic cobalamin biosynthesis, important step in ring contraction); Methanothermobacter thermautotrophicus [Frank 2007]
- S-adenosyl-L-methionine + cobalt-factor II -> S-adenosyl-L-homocysteine + cobalt-factor III (key enzyme of the anaerobic cobalamin biosynthesis, key modification for the ring contraction process); Chlorobaculum tepidum, Chlorobaculum tepidum ATCC 49652 [Wada 2007]

Substrates and products:
- metal-free factor II does not serve as substrate; Methanothermobacter thermautotrophicus [Frank 2007]
- S-adenosyl-L-methionine + Co(II)-cobalt-factor II -> S-adenosyl-L-homocysteine + cobalt-factor III; Methanothermobacter thermautotrophicus [Frank 2007]
- S-adenosyl-L-methionine + Co(II)-precorrin-2 -> S-adenosyl-L-homocysteine + Co(II)-precorrin-3; Salmonella enterica subsp. enterica serovar Typhimurium [Spencer 1998]
- S-adenosyl-L-methionine + Co(II)-precorrin-2 -> S-adenosyl-L-homocysteine + Co(II)-precorrin-3 (C-methylation at C-20); Salmonella enterica subsp. enterica serovar Typhimurium [Roessner 1992]
- S-adenosyl-L-methionine + Co(II)-precorrin-2 -> S-adenosyl-L-homocysteine + Co(II)-precorrin-3 (slow reaction with low product yield); Methanothermobacter thermautotrophicus [Frank 2007]
- S-adenosyl-L-methionine + Co(II)2,7-dimethyl-dipyrrocorphin -> S-adenosyl-L-homocysteine + Co(II)-precorrin-3; Salmonella enterica subsp. enterica serovar Typhimurium [Spencer 1998]
- S-adenosyl-L-methionine + Co(III)2,7-dimethyl-isobacteriochlorin -> S-adenosyl-L-homocysteine + Co(III)-factor-III; Salmonella enterica subsp. enterica serovar Typhimurium [Spencer 1998]
- S-adenosyl-L-methionine + cobalt-factor II -> S-adenosyl-L-homocysteine + cobalt-factor III; Salmonella enterica subsp. enterica serovar Typhimurium, Methanothermobacter thermautotrophicus [Roessner 1992, Frank 2005, Frank 2007]

Metals and ions:
- Co2+ (absolute requirement for the presence of a metal ion within the tetrapyrrole substrate); Salmonella enterica subsp. enterica serovar Typhimurium [Spencer 1998]
- Ni2+ (absolute requirement for the presence of a metal ion within the tetrapyrrole substrate); Salmonella enterica subsp. enterica serovar Typhimurium [Spencer 1998]
- Zn2+ (absolute requirement for the presence of a metal ion within the tetrapyrrole substrate); Salmonella enterica subsp. enterica serovar Typhimurium [Spencer 1998]

Specific activity:
- 0.0041 µmol/min/mg (37°C); Methanothermobacter thermautotrophicus [Frank 2007]
- 0.0136 µmol/min/mg (65°C); Methanothermobacter thermautotrophicus [Frank 2007]

Variants:
- D104A (inactive in vivo as shown by complementation studies with Salmonella enterica, low in vitro activity, reduced affinity for S-adenosyl-L-methionine); Methanothermobacter thermautotrophicus [Frank 2007]
- K176A (inactive in vivo as shown by complementation studies with Salmonella enterica, no structural changes compared with crystallized wild-type enzyme); Methanothermobacter thermautotrophicus [Frank 2007]
- Y220A (inactive in vivo as shown by complementation studies with Salmonella enterica); Methanothermobacter thermautotrophicus [Frank 2007]

Subunits:
- dimer (2 * 28000, SDS-PAGE, native mass by gel filtration); Chlorobaculum tepidum [Wada 2007]
- dimer (2 * 29000, SDS-PAGE, recombinant His-tagged protein, native mass by gel filtration); Methanothermobacter thermautotrophicus [Frank 2007]
- dimer (crystal structure analysis); Chlorobaculum tepidum, Methanothermobacter thermautotrophicus [Wada 2007, Frank 2007]

Molecular weight:
- 28000 Da (2 * 28000, SDS-PAGE, native mass by gel filtration); Chlorobaculum tepidum [Wada 2007]
- 29000 Da (2 * 29000, SDS-PAGE, recombinant His-tagged protein, native mass by gel filtration); Methanothermobacter thermautotrophicus [Frank 2007]
- 29000 Da (SDS-PAGE); Salmonella enterica subsp. enterica serovar Typhimurium [Roessner 1992]
- 51000 Da (gel filtration); Methanothermobacter thermautotrophicus [Frank 2007]
- 56000 Da (gel filtration); Chlorobaculum tepidum [Wada 2007]

Crystal structure:
- crystal structures of Chlorobium tepidum CbiL and CbiL in complex with S-adenosylhomocysteine (the S-demethyl form of S-adenosylmethionine). CbiL forms a dimer in the crystal, and each subunit consists of N-terminal and C-terminal domains. S-Adenosylhomocysteine binds to a cleft between the two domains, where it is specifically recognized by extensive hydrogen bonding and van der Waals interactions; Chlorobaculum tepidum [Wada 2007]
- crystallized by hanging drop vapor diffusion method in the presence of S-adenosyl-L-methionine or S-adenosyl-L-homocysteine, crystals complemented with substrate by soaking in substrate solution, no crystal growth in the absence of S-adenosyl-L-methionine or S-adenosyl-L-homocysteine; Methanothermobacter thermautotrophicus [Frank 2007]
- hanging-drop vapor-diffusion method, complex with S-adenosylhomocystein obtained by soaking of ready crystals in S-adenosylhomocystein solution; Chlorobaculum tepidum [Wada 2007]

Cloning:
- cbi genes from the 17.5 kb cob operon subcloned and expressed in Escherichia coli; Salmonella enterica subsp. enterica serovar Typhimurium [Roessner 1992]
- complementation studies with the Salmonella enterica mutant strain AR3711, wild type but non of the mutant proteins complements enzyme deficiency of the host strain; Methanothermobacter thermautotrophicus [Frank 2007]
- expressed as His-tag fusion protein in Escherichia coli BL21(DE3); Chlorobaculum tepidum [Wada 2007]
- wild type and mutant proteins expressed as His-tag fusion protein in Escherichia coli Rosetta(DE3)pLysS; Methanothermobacter thermautotrophicus [Frank 2007]

Purification:
- hanging-drop vapor-diffusion method, His-tagged CbiL; Chlorobaculum tepidum [Wada 2007]
- recombinant protein using His-tag; Chlorobaculum tepidum [Wada 2007]
- recombinant proteins from Escherichia coli; Methanothermobacter thermautotrophicus [Frank 2007]

Names used:
- 20-methyl transferase of corrin biosynthesis; Salmonella enterica subsp. enterica serovar Typhimurium [Roessner 1992]
- CbiL; Salmonella enterica subsp. enterica serovar Typhimurium, Methanothermobacter thermautotrophicus, Chlorobaculum tepidum [Roessner 1992, Spencer 1998, Frank 2005, Wada 2007]
- CbiL (belongs to the class III methyltransferases); Chlorobaculum tepidum, Methanothermobacter thermautotrophicus [Wada 2007, Frank 2007]
- cbiL gene product; Salmonella enterica subsp. enterica serovar Typhimurium [Roessner 1992]
- M-2; Salmonella enterica subsp. enterica serovar Typhimurium [Roessner 1992]
- precorrin-2 methyltransferase; Salmonella enterica subsp. enterica serovar Typhimurium [Roessner 1992]

References:
[Roessner 1992] Roessner, C.A.; Warren, M.J.; Santander, P.J.; Atshaves, B.P.; Ozaki, S.i.; Stolowich, N.J.; Iida, K. Expression of 9 Salmonella typhimurium enzymes for cobinamide synthesis. Identification of the 11-methyl and 20-methyl transferases of corrin biosynthesis (1992), FEBS Lett., 301, 73-78.
[Spencer 1998] Spencer, P.; Stolowich, N.J.; Sumner, L.W.; Scott, A.I. Definition of the redox states of cobalt-precorrinoids: investigation of the substrate and redox specificity of CbiL from Salmonella typhimurium (1998), Biochemistry, 37, 14917-14927.
[Frank 2005] Frank, S.; Brindley, A.A.; Deery, E.; Heathcote, P.; Lawrence, A.D.; Leech, H.K.; Pickersgill, R.W.; Warren, M.J. Anaerobic synthesis of vitamin B(12): characterization of the early steps in the pathway (2005), Biochem. Soc. Trans., 33, 811-814.
[Wada 2007] Wada, K.; Harada, J.; Yaeda, Y.; Tamiaki, H.; Oh-Oka, H.; Fukuyama, K. Crystal structures of CbiL, a methyltransferase involved in anaerobic vitamin B biosynthesis, and CbiL in complex with S-adenosylhomocysteine - implications for the reaction mechanism (2007), FEBS J., 274, 563-573.
[Frank 2007] Frank, S.; Deery, E.; Brindley, A.A.; Leech, H.K.; Lawrence, A.; Heathcote, P.; Schubert, H.L.; Brocklehurst, K.; Rigby, S.E.; Warren, M.J.; Pickersgill, R.W. Elucidation of substrate specificity in the cobalamin (vitamin B12) biosynthetic methyltransferases. Structure and function of the C20 methyltransferase (CbiL) from Methanothermobacter thermautotrophicus (2007), J. Biol. Chem., 282, 23957-23969.